Apelin-associated signaling pathways
The Role of Apelin/Apelin Receptor in Energy Metabolism and Water Homeostasis: A Comprehensive Narrative Review. Gonghui Hu, et al. Front Physiol. 2021;12:632886. PMC7928310, Figure 2

Apelin-associated signaling pathways. Apelin-13 (in addition to apelin-17, apelin-36, and [pyr1]-apelin-13) binds to APJ to couple Gαi, inhibits forskolin (FSK)-induced cAMP generation, and blocks various biological effects produced by the protein kinase A (PKA) pathway; it (or apelin-36) binds to APJ-coupled Gio or Gq/11 to activate extracellular signal-regulated kinase 1/2 (ERK1/2) through protein kinase C (PKC) pathway; it (or [pyr1]-apelin-13) activates phosphorylation of ribosomal protein S6 kinase (p70S6) through the PI3K/Akt and ERK1/2 signaling pathways. Apelin-13 promotes cell proliferation, division, migration, and metabolic function through the PI3K/Akt signaling pathway or MAPK pathway; and it (or apelin-12) stimulates endothelial nitric oxide synthase (eNOS) through the protein kinase B (PKB) pathway.
